Pathway: glycerophospholipid metabolism
Organism: Neisseria meningitidis serogroup B (strain ATCC BAA-335 / MC58)

Class: Membrane lipid metabolism

Member: Glycerol-3-phosphate dehydrogenase [NAD(P)+], gene gpsA (NMB2060), UniProt Q9JXG6, EC 1.1.1.94
  dihydroxyacetone phosphate + NADH + H(+) => sn-glycerol 3-phosphate + NAD(+) [RHEA:11092]
  dihydroxyacetone phosphate + NADPH + H(+) => sn-glycerol 3-phosphate + NADP(+) [RHEA:11096]
  Location: Cytoplasm
  Evidence for the pathway: by sequence model
